Organism: Escherichia coli K-12 MG1655
EC: 1.1.1.-, 1.1.1.346, 1.1.1.2
Location: Cytoplasm
General function: Involved in oxidoreductase activity
Specific function: Catalyzes the reduction of 2,5-diketo-D-gluconic acid (25DKG) to 2-keto-L-gulonic acid (2KLG)

## Reactions
2,5-Diketo-D-gluconate + Hydrogen ion + NADPH => NADP + 2-Keto-L-gluconate + 2-Dehydro-D-gluconate
Pyruvaldehyde + NADPH + Hydrogen ion <=> Hydroxyacetone + NADP
2,5-Diketo-D-gluconate + Hydrogen ion + NADPH => 2 -Dehydro-L-gulonate + NADP
Hydrogen ion + Pyruvaldehyde + NADPH => Acetol + NADP

## Metabolites
2,5-Diketo-D-gluconate; 2-Dehydro-D-gluconate; Hydrogen ion; Lactaldehyde; NADP; NADPH; Pyruvaldehyde

## Gene Ontology
Function: catalytic activity; oxidoreductase activity
Process: metabolic process; oxidation reduction

## References
PMID 9278503, PMID 16738553, PMID 6255418, PMID 10427017

Protein: 2,5-diketo-D-gluconic acid reductase B (dkgB, b0207, UniProt P30863); also called 2,5-DKG reductase B, 2,5-DKGR B, 25DKGR-B, AKR5D